Possible Homo sapiens genes, matched automatically to the figure's text: OGT, OGA, G6PD

Caption: Regulation of glucose metabolism pathways and the insulin pathway by NAGylation. (A) Glucose-6P (G6P) fates: glycogen synthesis and pentose phosphate pathway (PPP); Fructose-6P (F6P) fates: glycolysis to pyruvate/lactate and hexosamine biosynthesis pathway (HBP), where UDP-GlcNAc is synthesized. The cycle between the N-acetylglucosamine transferase (OGT) enzyme that adds NAG (represented by an asterisk in a red circle) and the O-GlcNAcase (OGA) enzyme that removes NAG from proteins is shown below. Key regulatory enzymes in these pathways regulated by NAGylation are indicated: glycogen synthase (GS), glycogen synthase kinase 3 (GSK3), glucose -6-phospate dehydrogenase (G6PD), and phosphofructokinase 1 (PFK1). (B) Key proteins of the insulin signaling pathway that are regulated by NAGylation (represented by an asterisk in a red circle): insulin receptor substrate (IRS), phosphatidyl inositol 3 kinase (PI3K) and PIP3 dependent kinase (PDK)
Paper: Methylglyoxal, a Knot to Be Untied in Brain Glucose Hypometabolism. Vitor Gayger-Dias, et al. Metabolites. 2025 Nov;15(11). PMC12654855, F2
Pathway figure: Glucose metabolism pathways and the insulin pathway by NAGylation
